Organism: Homo sapiens
Source: CORUM
Cell line: HeLa cells
Purification: coimmunoprecipitation; molecular sieving
Reference: PMID 26885983

Subunits (5):
- CUL2 (cullin 2): Cullin-2
- ELOB (elongin B): Elongin-B
- ELOC (elongin C): Elongin-C
- PTCH1 (patched 1): Protein patched homolog 1
- ZYG11B (zyg-11 family member B, cell cycle regulator): Protein zyg-11 homolog B

Complex: CUL2-PTCH1-TCEB1-TCEB2-ZYG11B complex
C3H10T1/2 is a mesenchymal stem cell that can differentiate into alkaline phosphatase-positive osteoblasts in response to Shh stimulation. Knockdown of CUL2 greatly reduced Shh-stimulated osteoblast differentiation. Knockdown of ZYG11B showed a similar tendency with reduced efficacies.
Functions: smoothened signaling pathway
